# SRP14
Organism: Homo sapiens
Identifier: P37108
Protein name: Signal recognition particle 14 kDa protein

Regulation collected from pathway and interaction resources:
- SRP68 (Signal recognition particle subunit SRP68) activates SRP14 [HINT, Wang; PMID 33961781, 35271311]
- Signalling regulators without a cited paper, each activates SRP14: SRP19, SRP54, SRP72, SRPRA, SRPRB [Wang]
- AR (Androgen receptor) regulates transcription of SRP14 [HTRIdb; PMID 20610535]
- E2F4 (Transcription factor E2F4) regulates transcription of SRP14 [HTRIdb; PMID 17531812]
- STAT6 (Signal transducer and activator of transcription 6) regulates transcription of SRP14 [PAZAR; PMID 21828071]
- BC200 acts on SRP14 [lncrnadb; PMID 9605471]
- Binding partners, no direction known: NSFL1C [HPRD, SPIKE; PMID 16169070]; SRP9 [BioGRID, DIP, HINT, HPRD, HuRI, IntAct, Lit-BM-17, SPIKE; PMID 11089964, 2153922, 25336584, 26585389, 33961781, 34020957, 35271311, 30021884, 32296183, 23221635]

Intercellular roles and location: ecm, intracellular